RPS15A: pathway-derived functional interactions
Reactome functional interaction network. Organism: Homo sapiens.

- RPS15A acts on [activation] BMS1, DCAF13, DDX47, DDX49, DDX52, DHX37, EMG1, FBL, IMP3, IMP4, KRR1, MPHOSPH10, NOC4L, NOL6, NOP14, NOP56, NOP58, PDCD11, PWP2, RCL1, RRP36, RRP7A, RRP9, SNU13, TBL3, UTP11, UTP14A, UTP18, UTP20, UTP25, UTP3, UTP6, WDR3, WDR36, WDR46.
- RPS15A acts on [catalysis, same complex, shared input] EEF1A1, EIF2S1, EIF2S2, EIF2S3.
- RPS15A acts on and is acted on by [catalysis, same complex, same reaction, shared input] RPS11, RPS13, RPS14, RPS16, RPS2, RPS23, RPS24, RPS27, RPS28, RPS3A, RPS5, RPS6, RPS7, RPS8, RPS9.
- RPS15A acts on and is acted on by [catalysis, same complex, shared input] FAU, RPL10, RPL10A, RPL11, RPL12, RPL13, RPL13A, RPL14, RPL15, RPL17, RPL18, RPL18A, RPL19, RPL21, RPL22, RPL23, RPL23A, RPL24, RPL26, RPL27, RPL27A, RPL28, RPL29, RPL3, RPL30, RPL31, RPL32, RPL34, RPL35, RPL35A, RPL36, RPL36A, RPL37, RPL37A, RPL38, RPL39, RPL4, RPL41, RPL5, RPL6, RPL7, RPL7A, RPL8, RPL9, RPLP0, RPLP1, RPLP2, RPS10, RPS12, RPS15, RPS17, RPS18, RPS19, RPS20, RPS21, RPS25, RPS26, RPS27A, RPS29, RPS3, RPS4X, RPS4Y1, RPSA, UBA52.
- RPS15A is acted on by [activation, same complex, shared input] CSNK1D, CSNK1E.
- RPS15A is acted on by [activation, shared input] EIF5.
- RPS15A is acted on by [activation] BUD23, DNAJC3, GRSF1.
- RPS15A is acted on by [catalysis, same complex, shared input] NOB1, SECISBP2.
- RPS15A is acted on by [catalysis] SEC11A, SEC11C, SPCS1, SPCS2, SPCS3.
- RPS15A is acted on by [expression control] MYC.
- RPS15A is functionally linked, without direction, to [same complex, shared input] CASC3, DDOST, EEFSEC, EIF1AX, EIF3A, EIF3B, EIF3C, EIF3D, EIF3E, EIF3F, EIF3G, EIF3H, EIF3I, EIF3J, EIF3K, EIF3L, EIF3M, EIF4A1, EIF4A2, EIF4A3, EIF4B, EIF4E, EIF4G1, EIF4H, EIF5B, ETF1, GSPT1, GSPT2, IMPACT, MAGOH, MAGOHB, NCBP1, NCBP2, PABPC1, PPP2CA, PPP2R1A, PPP2R2A, RBM8A, RNPS1, RPN1, RPN2, SEC61B, SEC61G, SMG1, SMG5, SMG6, SMG7, SMG8, SMG9, SRP14, SRP19, SRP54, SRP68, SRP72, SRP9, SRPRA, SRPRB, SSR1, SSR2, SSR3, SSR4, TRAM1, UPF1, UPF2, UPF3A, UPF3B.
- RPS15A is functionally linked, without direction, to [same complex] BYSL, EIF2AK4, GCN1, LTV1, PNO1, RIOK1, RIOK2, RPP14, RPP21, RPP25, RPP30, RPP38, RPP40, TSR1.
- RPS15A is functionally linked, without direction, to [same reaction] FCF1, FTSJ3, HEATR1, NIP7, NOL11, RPS27L, UTP15, UTP4, WDR43, WDR75.
- RPS15A is functionally linked, without direction, to [shared input] DCP1A, EEF2, PNRC2, RIOK3.